MNXR146192: Pyridoxal-5-phosphate synthase

Reaction: glyceraldehyde 3-phosphate (MNXM1372044) + D-ribulose 5-phosphate (MNXM145) + L-glutamine (MNXM37) = pyridoxal 5'-phosphate (MNXM161) + 3 H(+) (MNXM1) + L-glutamate (MNXM741173) + phosphate (MNXM9) + 3 H2O (WATER)
Mass and charge balanced.
Compounds:
- glyceraldehyde 3-phosphate (MNXM1372044; chebi:17138), C3H7O6P, charge 0, SMILES O=CC(O)COP(=O)(O)O
- D-ribulose 5-phosphate (MNXM145; chebi:58121), C5H9O8P, charge -2, SMILES O=C(CO)[C@H](O)[C@H](O)COP(=O)([O-])[O-]
- L-glutamine (MNXM37; chebi:58359), C5H10N2O3, charge 0, SMILES NC(=O)CC[C@H]([NH3+])C(=O)[O-]
- pyridoxal 5'-phosphate (MNXM161; chebi:597326), C8H8NO6P, charge -2, SMILES CC1=C(O)C(C=O)=C(COP(=O)([O-])[O-])C=N1
- H(+) (MNXM1; mnx:PROTON), H, charge 1, SMILES [H+]
- L-glutamate (MNXM741173; chebi:29985), C5H8NO4, charge -1, SMILES [NH3+][C@@H](CCC(=O)[O-])C(=O)[O-]
- phosphate (MNXM9; chebi:43474), HO4P, charge -2, SMILES [H]OP(=O)([O-])[O-]
- H2O (WATER; mnx:WATER), H2O, charge 0, SMILES [H]O[H]
EC numbers: 4.3.3.6 (pyridoxal 5'-phosphate synthase (glutamine hydrolyzing))

The same reaction in each source database:
- BiGG PLPS_1 (Pyridoxal-5-phosphate synthase): L-Glutamate + 2 H+ + 3 H2O H2O + Phosphate + Pyridoxal 5'-phosphate = Glyceraldehyde 3-phosphate + L-Glutamine + D-Ribulose 5-phosphate
- BiGG PYDXS (Pyridoxal 5-phosphate synthase): L-Glutamate + H+ + 3 H2O H2O + Phosphate + Pyridoxal 5'-phosphate = Glyceraldehyde 3-phosphate + L-Glutamine + D-Ribulose 5-phosphate
